Candidate Homo sapiens genes, from OCR of the figure and alias matching: KRI1, PDK1, AKT1, SGK1, AKT2

Caption: Signaling pathways that regulate longevity in C. elegans. The daf-2 insulin/IGF-1-like signaling pathway (A) and germline proliferation (B) both regulate the DAF-16/FOXO family transcription factor, which in turn regulates nematode longevity.
Paper: Model systems to the rescue. Scott Alper. Commun Integr Biol. 2010 Sep-Oct;3(5):409-414. PMC2974067, Figure 1
Pathway figure: Signaling pathways that regulate longevity in C
